Pathway figure: The mechanisms by which PRRSV infection upregulated miR-373 expression and miR-373 facilitated PRRSV replication
Paper: MicroRNA 373 Facilitates the Replication of Porcine Reproductive and Respiratory Syndrome Virus by Its Negative Regulation of Type I Interferon Induction. Jing Chen, et al. J Virol. 2017 Feb 1;91(3):e01311-16. PMC5244336, F9
Text mining of the figure suggests these Homo sapiens genes: IRAK4, IRAK1, IRAK2, STAT2, IRF1, IRF9, SP1, NIN, IFNAR1

Caption: Model for the mechanisms by which PRRSV infection upregulated miR-373 expression and miR-373 facilitated PRRSV replication. PRRSV, nsp9, and N upregulated miR-373 expression, since they elevated the expression of Sp1, which was an important transcriptional factor for miR-373 expression. miR-373 enhanced PRRSV replication by its negative regulation of type I interferon induction and the type I interferon receptor signaling pathway, since miR-373 targeted NFIA, NFIB, IRAK1, IRAK4, IRF1, IFR9, IFNAR1, and IFNAR2.
